Drug: Balipodect (USAN/INN)
KEGG drug D11245

## Properties
- Formula: C23H17FN6O2
- Exact mass: 428.1397
- Mol weight: 428.42

## Efficacy
- Antipsychotic, Phosphodiesterase inhibitor

## Targets
- PDE10A

## Pathways of the targets
- cAMP signaling pathway (hsa04024)

## Classification
- Target-based classification of drugs > Enzymes > Hydrolases (EC3) > Phosphodiesterases > PDE10A

## Cross-references
- CAS: 1238697-26-1
- PubChem: 384585223
- PDB-CCD: 3K9[PDBj]
